A KEGG ortholog group

Reactions catalysed:
  Methyl farnesoate + [Reduced NADPH---hemoprotein reductase] + Oxygen <=> Juvenile hormone III + [Oxidized NADPH---hemoprotein reductase] + H2O (R08148)
  Farnesoic acid + [Reduced NADPH---hemoprotein reductase] + Oxygen <=> Juvenile hormone III acid + [Oxidized NADPH---hemoprotein reductase] + H2O (R10925)

Pathways:
  Insect hormone biosynthesis (map00981)
  Metabolic pathways (map01100)

Modules:
  Juvenile hormone biosynthesis, insects, farnesyl-PP => juvenile hormone III (M01047)

Functional classification:
  KEGG Orthology (KO) > Brite Hierarchies > Protein families: metabolism > Cytochrome P450
  Enzymes > 1. Oxidoreductases > 1.14  Acting on paired donors, with incorporation or reduction of molecular oxygen > 1.14.14  With reduced flavin or flavoprotein as one donor, and incorporation of one atom of oxygen into the other donor > 1.14.14.127  methyl farnesoate epoxidase
  Enzymes > 1. Oxidoreductases > 1.14  Acting on paired donors, with incorporation or reduction of molecular oxygen > 1.14.14  With reduced flavin or flavoprotein as one donor, and incorporation of one atom of oxygen into the other donor > 1.14.14.128  farnesoate epoxidase
  Cytochrome P450 > Cytochrome P450, animal type > CYP15 family

This ortholog is methyl farnesoate epoxidase / farnesoate epoxidase.
KEGG ortholog K14937
Symbol: CYP15A1_C1
EC: 1.14.14.127, 1.14.14.128

Cross-references:
  COG: COG2124

References:
  Helvig C et al. CYP15A1, the cytochrome P450 that catalyzes epoxidation of methyl farnesoate to juvenile hormone III in cockroach corpora allata. Proc Natl Acad Sci U S A 101:4024-9 (2004) PMID:15024118 [CYP15A1]
  Daimon T et al. Precocious metamorphosis in the juvenile hormone-deficient mutant of the silkworm, Bombyx mori. PLoS Genet 8:e1002486 (2012) PMID:22412378 [CYP15C1]
